Shroom2 (MGI:MGI:107194)
Organism: Mus musculus
Type: Gene Ontology causal activity model

Annotated activities:
- Shroom2 has actin filament binding [direct assay: PMID 17666436]
- Shroom2 acts causally upstream of or within cell-cell junction maintenance [direct assay: PMID 17666436]
- Shroom2 acts causally upstream of or within negative regulation of actin filament depolymerization [direct assay: PMID 17666436]
- Shroom2 has protein binding; input Myo7a [physical interaction: PMID 17666436]
- Shroom2 has protein domain specific binding; input Myo7a [physical interaction: PMID 17666436]
- Shroom2 has protein domain specific binding; input Tjp1 [physical interaction: PMID 17666436]
Other statements:
- Shroom2 (located in apical junction complex) [direct assay: PMID 17666436]
- Shroom2 (located in cell cortex) [direct assay: PMID 17666436]
- Shroom2 (located in cell-cell junction) [direct assay: PMID 17666436]
- Shroom2 (located in cytoplasm) [direct assay: PMID 17666436]
- Shroom2 (located in neuronal cell body) [direct assay: PMID 17666436]